Anti-Fibrotic Effect of Synthetic Noncoding Decoy ODNs for TFEB in an Animal Model of Chronic Kidney Disease
Anti-Fibrotic Effect of Synthetic Noncoding Decoy ODNs for TFEB in an Animal Model of Chronic Kidney Disease. Sun-Jae Lee, et al. Int J Mol Sci. 2022 Aug;23(15):8138. PMC9330689, F5

Schematic diagram of the molecular pathway for TFEB transcription factor and inhibitory effects of synthetic decoy ODNs on autophagy in renal injury UUO, unilateral ureteral obstruction; decoy ODNs, decoy oligonucleotides; TFEB, Transcription factor EB; IL-1β, interleukin-1β; TNF-α, tumor necrosis factor-α; LC3, microtubule-associated protein light chain 3; HIF-1α, hypoxia inducible factor-1α.

Text mining of the figure suggests these Homo sapiens genes: TFEB, COL6A1, COL6A2, COL6A3, COL6A5, COL6A6, COL7A1, COL8A1, COL8A2, COL9A1, COL9A2, COL9A3, COL10A1, COL11A1, COL11A2, COL12A1, COL13A1, COL14A1, COL15A1, COL16A1, COL17A1, COL18A1, COL19A1, COL20A1, COL21A1, COL22A1, COL23A1, COL24A1, COL25A1, COL26A1, COL27A1, COL28A1, COL1A1, COL1A2, COL4A1, COL4A2, COL4A3, COL4A4, COL4A5, COL4A6, COL5A1, COL5A2, COL5A3, IL13, TNF, BECN1, MAP1LC3A, HIF1A, SETD2, ARNT
